terminal olefins biosynthesis II (MetaCyc pathway; reactions matched in BKMS-react)

1. acyl-[acyl-carrier protein] + malonyl-CoA + reduced two electron carrier + H+ = terminal olefin + CO2 + soluble [acyl-carrier protein] + coenzyme A + oxidized electron carrier
   enzyme:  (EC 2.3.1)
   note: natural substrates, generic, protein
   ids: MetaCyc RXN-13260
Gene names in square brackets are Swiss-Prot proteins with that EC number.